Eln (MGI:MGI:95317)
Organism: Mus musculus
Type: Gene Ontology causal activity model

Annotated activities:
- Eln has extracellular matrix binding [PMID 18757743]
- Eln acts causally upstream of or within regulation of actin filament polymerization [PMID 14614988]
- Eln acts causally upstream of or within skeletal muscle tissue development [PMID 14614988]
- Eln acts causally upstream of or within extracellular matrix organization [PMID 18757743]
- Eln acts causally upstream of or within stress fiber assembly [PMID 14614988]
- Eln has protein binding; input Loxl1 [PMID 16251195]
- Eln has protein binding; input Lox [PMID 16251195]
Other statements:
- Eln (located in elastic fiber (part of fibroblast)) [PMID 17099216]
- Eln (located in mitochondrion) [PMID 18614015]